# Aspirin and ascorbic acid
KEGG drug D03969
Also called: E.A.C (TN)

## Properties
- Component: Aspirin, Ascorbic acid

## Efficacy
- Analgesic, Anti-inflammatory, Antipyretic, Antirheumatic

## Classification
- Anatomical Therapeutic Chemical (ATC) classification > N NERVOUS SYSTEM > N02 ANALGESICS > N02B OTHER ANALGESICS AND ANTIPYRETICS > N02BA Salicylic acid and derivatives > N02BA51 Acetylsalicylic acid, combinations excl. psycholeptics

## Comment
- ATC code: N02BA51

## Cross-references
- PubChem: 17397992
